Network: Preprohormone cleavage, PDYN
KEGG network element N01917, Homo sapiens
Type: Reference

Definition
PDYN -- PCSK1/2/3 -> Opioids

Steps
Step 1: PDYN is converted or moved to Opioids (alpha-Neoendorphin, beta-Neoendorphin, Dynorphin, Dynorphin B, Leu-enkephalin) by PCSK1/2/3 (PCSK1, PCSK2, FURIN).

Metabolites
- alpha-Neoendorphin (C16039)
- beta-Neoendorphin (C16040)
- Dynorphin (C01574)
- Dynorphin B (C16135)
- Leu-enkephalin (C16041)

Genes
- PDYN; prodynorphin (GeneID 5173)
- PCSK1; proprotein convertase subtilisin/kexin type 1 (GeneID 5122)
- PCSK2; proprotein convertase subtilisin/kexin type 2 (GeneID 5126)
- FURIN; furin, paired basic amino acid cleaving enzyme (GeneID 5045)

Network maps
- Neuroactive ligand signaling (nt06544)

References
- Cawley NX et al. 60 YEARS OF POMC: Biosynthesis, trafficking, and secretion of pro-opiomelanocortin-derived peptides. J Mol Endocrinol 56:T77-97 (2016) doi:10.1530/JME-15-0323
- Rullo L et al. Opioid system and related ligands: from the past to future perspectives. J Anesth Analg Crit Care 4:70 (2024) doi:10.1186/s44158-024-00201-2
